BANF1 homodimer protein (Barrier-to-autointegration factor, BANF1, UniProt O75531)

Organism: Homo sapiens

Function
Plays fundamental roles in nuclear assembly, chromatin organization, gene expression and gonad development. May potently compress chromatin structure and be involved in membrane recruitment and chromatin decondensation during nuclear assembly. Contains 2 non-specific dsDNA-binding sites which may promote DNA cross-bridging. Exploited by retroviruses for inhibiting self-destructing autointegration of retroviral DNA, thereby promoting integration of viral DNA into the host chromosome. EMD and BAF are cooperative cofactors of HIV-1 infection. Association of EMD with the viral DNA requires the presence of BAF and viral integrase. The association of viral DNA with chromatin requires the presence of BAF and EMD.